Target: NRXN2
Organism: Homo sapiens
Identifier: Q9P2S2
Protein name: Neurexin-2

Regulation collected from pathway and interaction resources:
1. NLGN1 (Neuroligin-1) activates NRXN2 [CellPhoneDB, CellTalkDB, EMBRACE, Fantom5, Ramilowski2015, SIGNOR, connectomeDB2020, iTALK, talklr; PMID 7736595, 18923512]
2. NLGN2 (Neuroligin-2) activates NRXN2 [CellPhoneDB, CellTalkDB, EMBRACE, Fantom5, HPMR, Ramilowski2015, SIGNOR, Wang, connectomeDB2020, iTALK; PMID 8576240, 18923512]
3. NLGN3 (Neuroligin-3) activates NRXN2 [CellPhoneDB, CellTalkDB, Fantom5, HPMR, HPRD, Ramilowski2015, SIGNOR, Wang, connectomeDB2020, iTALK; PMID 8576240, 18923512]
4. AFDN (Afadin) acts on NRXN2 [CellTalkDB, Cellinker, Fantom5, HPRD, Ramilowski2015, iTALK; PMID 9707552]
5. CASK (Peripheral plasma membrane protein CASK) acts on NRXN2 [HPRD, PhosphoPoint; PMID 8786425]
6. CAV3+DAG1+DMD+DTNA+DTNB+LAMA2+NOS1+SGCA+SGCB+SGCD+SGCG+SNTA1+SNTB1+SNTB2+SNTG1+SNTG2 complex activates NRXN2 [SIGNOR; PMID 11470830]
7. FGFR4 (Fibroblast growth factor receptor 4) acts on NRXN2 [Cellinker; PMID 32589946]
8. NLGN4X (Neuroligin-4, X-linked) activates NRXN2 [CellPhoneDB, SIGNOR; PMID 18923512]
9. NLGN4Y (Neuroligin-4, Y-linked) activates NRXN2 [CellPhoneDB, SIGNOR; PMID 18923512]
10. NXPH1 (Neurexophilin-1) activates NRXN2 [CellTalkDB, EMBRACE, Fantom5, HPMR, Ramilowski2015, Wang, connectomeDB2020, iTALK; PMID 9856994]
11. NXPH3 (Neurexophilin-3) activates NRXN2 [CellTalkDB, EMBRACE, Fantom5, HPMR, Ramilowski2015, Wang, connectomeDB2020, iTALK; PMID 9856994]
12. TNFRSF11B (Tumor necrosis factor receptor superfamily member 11B) acts on NRXN2 [Cellinker; PMID 32589946]
13. Binding partners, no direction known: DDX24 [HPRD, SPIKE; PMID 16169070]; MACF1 [HPRD, SPIKE; PMID 12421765, 17145710]; MACF1 [HPRD, SPIKE; PMID 12421765, 17145710]

Intercellular roles and location: adhesion, cell adhesion, cell surface, cell surface ligand, extracellular, intracellular, ligand, plasma membrane, plasma membrane transmembrane, receptor, transmembrane, transmembrane predicted